Organism: Petrotoga mobilis (strain DSM 10674 / SJ95)

Sub-pathway: D-ribose 5-phosphate from beta-D-ribopyranose
Step 1 of 2: D-ribose pyranase, gene rbsD (Pmob_0920), UniProt A9BJQ0, EC 5.4.99.62
  beta-D-ribopyranose = beta-D-ribofuranose [RHEA:25432]
  Location: Cytoplasm
  Function: Catalyzes the interconversion of beta-pyran and beta-furan forms of D-ribose.
  Evidence for the pathway: by sequence model

Pathway: D-ribose degradation (carbohydrate metabolism) in Petrotoga mobilis (strain DSM 10674 / SJ95).
